RHEA:30551: beta-D-glucose + acetyl-CoA = 6-O-acetyl-beta-D-glucose + CoA

Left side:
- beta-D-glucose [β-D-glucose]: CHEBI:15903; formula C6H12O6, charge 0; SMILES OC[C@H]1O[C@@H](O)[C@H](O)[C@@H](O)[C@@H]1O
- acetyl-CoA [acetyl-CoA(4−)]: CHEBI:57288; formula C23H34N7O17P3S, charge -4; SMILES CC(=O)SCCNC(=O)CCNC(=O)[C@H](O)C(C)(C)COP(=O)([O-])OP(=O)([O-])OC[C@H]1O[C@@H](n2cnc3c(N)ncnc32)[C@H](O)[C@@H]1OP(=O)([O-])[O-]
Right side:
- 6-O-acetyl-beta-D-glucose [6-O-acetyl-β-D-glucose]: CHEBI:62111; formula C8H14O7, charge 0; SMILES CC(=O)OC[C@H]1O[C@@H](O)[C@H](O)[C@@H](O)[C@@H]1O
- CoA [coenzyme A(4−)]: CHEBI:57287; formula C21H32N7O16P3S, charge -4; SMILES CC(C)(COP(=O)([O-])OP(=O)([O-])OC[C@H]1O[C@@H](n2cnc3c(N)ncnc32)[C@H](O)[C@@H]1OP(=O)([O-])[O-])[C@@H](O)C(=O)NCCC(=O)NCCS
Reaction SMILES (left to right): OC[C@H]1O[C@@H](O)[C@H](O)[C@@H](O)[C@@H]1O.CC(=O)SCCNC(=O)CCNC(=O)[C@H](O)C(C)(C)COP(=O)([O-])OP(=O)([O-])OC[C@H]1O[C@@H](N2C=NC3=C2N=CN=C3N)[C@H](O)[C@@H]1OP(=O)([O-])[O-]>>CC(=O)OC[C@H]1O[C@@H](O)[C@H](O)[C@@H](O)[C@@H]1O.CC(C)(COP(=O)([O-])OP(=O)([O-])OC[C@H]1O[C@@H](N2C=NC3=C2N=CN=C3N)[C@H](O)[C@@H]1OP(=O)([O-])[O-])[C@@H](O)C(=O)NCCC(=O)NCCS
Status: approved, chemically balanced.

Literature: PMID:1856235
